A compound

Properties
* Formula: C33H35N5O5
* Exact mass: 581.2638
* Mol weight: 581.66

Reactions
* Lysergic acid <=> this compound (R12830)

Pathways
* Indole alkaloid biosynthesis (map00901)
* Biosynthesis of alkaloids derived from shikimate pathway (map01063)
* Biosynthesis of secondary metabolites (map01110)

Classification
* Phytochemical compounds > Alkaloids > Alkaloids derived from tryptophan and anthranilic acid > Indole alkaloids
* Natural toxins > Fungal toxins > Mycotoxins > Ergot alkaloids
* Secondary metabolites in pathway maps [br08011.html] > Biosynthetic pathways and modules of secondary metabolites

The compound described above: Ergotamine
KEGG compound C07544

Comment
* Same as: D07906

Cross-references
* CAS: 113-15-5
* PubChem: 9747
* ChEBI: 64318
* KNApSAcK: C00001724
* PDB-CCD: ERM[PDBj]
* J-GLOBAL: J2.889D
